Pathway: D-ribose degradation
Organism: Escherichia coli O6:H1 (strain CFT073 / ATCC 700928 / UPEC)

Class: Carbohydrate metabolism

Sub-pathway: D-ribose 5-phosphate from beta-D-ribopyranose
Step 1 of 2: D-ribose pyranase, gene rbsD (c4676), UniProt Q8FBS4, EC 5.4.99.62
  beta-D-ribopyranose = beta-D-ribofuranose [RHEA:25432]
  Location: Cytoplasm
  Evidence for the pathway: by sequence model
